Organism: Methylobacterium sp. (strain 4-46)

Member: UDP-3-O-acylglucosamine N-acyltransferase, gene lpxD (M446_0641), UniProt B0UQ03, EC 2.3.1.191
  a UDP-3-O-[(3R)-3-hydroxyacyl]-alpha-D-glucosamine + a (3R)-hydroxyacyl-[ACP] = a UDP-2-N,3-O-bis[(3R)-3-hydroxyacyl]-alpha-D-glucosamine + holo-[ACP] + H(+) [RHEA:53836]
  Function: Catalyzes the N-acylation of UDP-3-O-acylglucosamine using 3-hydroxyacyl-ACP as the acyl donor. Is involved in the biosynthesis of lipid A, a phosphorylated glycolipid that anchors the lipopolysaccharide to the outer membrane of the cell.
  Evidence for the pathway: by sequence model

Pathway: LPS lipid A biosynthesis (bacterial outer membrane biogenesis) in Methylobacterium sp. (strain 4-46).
